Reaction catalysed:
- (S)-2-hydroxyoctadecanoate + NAD(+) = 2-oxooctadecanoate + NADH + H(+)
Rhea reactions: (S)-2-hydroxyoctadecanoate + NAD(+) = 2-oxooctadecanoate + NADH + H(+) (RHEA:11384)

This is EC 1.1.1.99, (S)-2-hydroxy-fatty-acid dehydrogenase.
Other names: L-2-hydroxy fatty acid dehydrogenase
Class: Oxidoreductases (EC 1.-.-.-) > Acting on the CH-OH group of donors (EC 1.1.-.-) > With NAD(+) or NADP(+) as acceptor (EC 1.1.1.-)
